retinal:NAD+ oxidoreductase
KEGG reaction R08385

Equation
9-cis-Retinal + NAD+ + H2O <=> 9-cis-Retinoic acid + NADH + H+

Compounds
  H2O (C00001, H2O)
  NAD+ (C00003, C21H28N7O14P2)
  NADH (C00004, C21H29N7O14P2)
  H+ (C00080, H)
  9-cis-Retinoic acid (C15493, C20H28O2)
  9-cis-Retinal (C16681, C20H28O)

Substrate-product pairs
  NAD+ / NADH (RC00001)
  9-cis-Retinoic acid / 9-cis-Retinal (RC00218)

Pathways
  Retinol metabolism (map00830)
  Metabolic pathways (map01100)

Enzymes
  retinal dehydrogenase (EC 1.2.1.36)

Orthologs
  retinal dehydrogenase (ALDH1A, K07249): human ALDH1A1, ALDH1A3, ALDH1A2

Cross-references
  RHEA: 42087
